Text mining of the figure suggests these Homo sapiens genes: TFPI, MAGI1, C4B, F10, VCAN, ENAH, IGLV7-43, IGKV4-1, VRK2, ERAP2, FOLH1, BCL2, ARHGEF11, GALNT1, ERBB2, MBL2, ALG13, TMPRSS6, LGALS3, CD4, MYBPC2, MYOM2, LMOD1, MCM4, NCF1, MYL10, DHFR, ISG15, STMN2, MB
Text mining of the figure suggests these Mus musculus genes: Tfpi, Magi1, C4b, F10, Vcan, Enah, Vrk2, Folh1, Bcl2, Arhgef11, Galnt1, Erbb2, Mbl2, Alg13, Tmprss6, Lgals3, Cd4, Mybpc2, Myom2, Lmod1, Mcm4, Ncf1, Myl10, Dhfr, Isg15, Stmn2, Mb

Caption: Protein interaction map. Proteins intersecting with ontology or pathway categories () are visualized together with proteins interacting with them from classifying model identified list (). Thicker lines represent stronger associations.
Paper: Global Proteome Changes in Liver Tissue 6 Weeks after FOLFOX Treatment of Colorectal Cancer Liver Metastases. Jozef Urdzik, et al. Proteomes. 2016 Dec;4(4):30. PMC5260963, F4
Pathway figure: Protein interaction map
